L-rhamnulose kinase (Rhamnulokinase, rhaB, UniProt P32171)

Organism: Escherichia coli K-12
EC: 2.7.1.5

Function:
Involved in phosphotransferase activity, alcohol group as acceptor. ATP + L-rhamnulose = ADP + L-rhamnulose 1- phosphate.

Reactions catalysed:
L-rhamnulofuranose + Adenosine triphosphate => Adenosine diphosphate + Hydrogen Ion + L-rhamnulose 1-phosphate